A KEGG ortholog group

[Functional classification]
KEGG Orthology (KO) > Brite Hierarchies > Protein families: genetic information processing > Ribosome biogenesis
KEGG Orthology (KO) > Brite Hierarchies > RNA family > Non-coding RNAs
Ribosome biogenesis > Related small nucleolar RNAs > Box H/ACA snoRNAs > SnoRNAs act as guides for pseudouridynation
Non-coding RNAs > Small nucleolar RNA

Name of this ortholog: small nucleolar RNA SNOR74
KEGG ortholog K28502
Symbol: SNOR74

[Genes in model organisms]
Arabidopsis thaliana (thale cress): AT1G06087, AT1G08937

[References]
Chen HM and Wu SH. Mining small RNA sequencing data: a new approach to identify small nucleolar RNAs in Arabidopsis. Nucleic Acids Res 37:e69 (2009) PMID:19357091
